Text mining of the figure suggests these Homo sapiens genes: SSB, ATR, ATRIP, TOPBP1, ETAA1
Text mining of the figure suggests these Mus musculus genes: Ssb, Atr, Atrip, Topbp1, Etaa1, pad

Caption: A working model of distinct mechanisms of APE1 in the ATR DNA damage response. (A) Stress conditions (canonical function): APE1 promotes the ATR–Chk1 DDR pathway activation via its AP endonuclease and exonuclease activities under stress conditions, which is considered as canonical function of APE1. (B) Unperturbed conditions (non-canonical function): under unperturbed conditions, APE1 overexpression leads to biomolecular condensates (liquid–liquid phase separation) in nucleoli in vivo and in nuclear extracts in vitro via its N33 motif and/or W119 residue in AAD domain. ATR/ATRIP, TopBP1, and ETAA1 are recruited to the APE1-induced condensates for ATR activation. APE1-induced nucleolar ATR DDR suppresses rRNA transcription, arrests cell cycle, elevates DNA damage, and reduces cell viability. See text for more details.
Paper: APE1 assembles biomolecular condensates to promote the ATR–Chk1 DNA damage response in nucleolus. Jia Li, et al. Nucleic Acids Res. 2022 Oct 14;50(18):10503-10525. PMC9561277, F8
Pathway figure: APE1 assembles biomolecular condensates to promote the ATR–Chk1 DNA damage response in nucleolus
